MNXR200945: reaction in the MetaNetX namespace

Reaction: adenosine 3',5'-bisphosphate + alpha-muricholate 7-sulfate + H(+) = 3'-phosphoadenylyl sulfate + alpha-muricholate
Mass and charge balanced.

The same reaction in each source database:
- Rhea 67572: alpha-muricholate + 3'-phosphoadenylyl sulfate = alpha-muricholate 7-sulfate + adenosine 3',5'-bisphosphate + H(+)
